Complex: CDC48-NPL4-UFD1 AAA ATPase complex
Organism: Saccharomyces cerevisiae S288C
Complex Portal accession: CPX-2946
Also called: Ufd1-Npl4-Cdc48/p97 (UNC) complex; UNC complex; CDC48(UFD1/NPL4) complex; Cdc48-Ufd1-Npl4 complex; Cdc48p-Npl4p-Ufd1p AAA ATPase complex
Assembly: Heterooctamer

A type II AAA ATPase that is involved in the dislocation/extraction step of its substrate proteins from cellular structures or multiprotein complexes into the cytosol where they are largely degraded by the proteasome. Recruited by the integral membrane protein UBX2 (Q04228) and interacts with ubiquitin ligase complexes involved in the endoplasmic reticulum-associated degradation (ERAD) pathway.

Properties: CDC48 has two AAA domains, D1 and D2 that form two stacked hexameric rings with a central channel. Substrate proteins are unfolded, or stripped from partners or membranes, by inserting them into the D1 pore and threading them through the central channel followed by ejection from the D2 pore. The active hexamer is in a stair-case configuration that enables threading to be driven by a hand-over-hand mechanism in which ATP hydrolysis in the subunit at the bottom of the CDC48 spiral triggers the detachment of this subunit from the spiral and induces its reattachment to the substrate peptide at the top.

Gene Ontology: VCP-NPL4-UFD1 AAA ATPase complex (GO:0034098); ubiquitin binding (GO:0043130); ATP binding (GO:0005524); ATPase activity (GO:0016887); ERAD pathway (GO:0036503)

Components:
- CDC48 (AAA family ATPase involved in ubiquitin-mediated protein degradation CDC48, UniProt P25694), 6 copies
- NPL4 (Nuclear protein localization protein 4, UniProt P33755), 1 copy
- UFD1 (Ubiquitin fusion degradation protein 1, UniProt P53044), 1 copy

EC: 3.6.4.6
Rhea reactions: RHEA:13065
PDB structures: 6oaa, 6oa9
EMDB maps: EMD-0666, EMD-0665
Evidence: physical interaction evidence used in manual assertion (ECO:0000353); intact:EBI-10044130
References: PMID 11733065, PMID 23028185, PMID 32668237, PMID 31249135